Curated model of A. baumannii ATCC 19606 (BioModels MODEL2406250008): Urea cycle and metabolism of amino groups
Organism: Acinetobacter baumannii ATCC 19606 = CIP 70.34 = JCM 6841
2 reactions and 2 genes.

1. glutamate 5-kinase (R548), EC 2.7.2.11
   L-Glutamate + ATP → ADP + alpha-D-Glutamyl phosphate  (cytoplasm)
   Genes: PROKKA_02073

2. gamma-glutamyl phosphate reductase (R549), EC 1.2.1.41
   alpha-D-Glutamyl phosphate + NADPH → NADP+ + Orthophosphate + L-Glutamate 5-semialdehyde  (cytoplasm)
   Genes: PROKKA_00628

Genes: PROKKA_02073, PROKKA_00628